Chst15: innate immunity interactions
Curated in InnateDB. Organism: Mus musculus.

- Stat4 interacts with Chst15 (transcriptional regulation; Chst15 dna). chromatin immunoprecipitation array, CD4-positive helper T cell, PMID 19710469